asparasone A biosynthetic gene cluster from Aspergillus flavus NRRL3357 (MIBiG BGC0001446)

Organism: Aspergillus flavus NRRL3357 (NCBI taxon 332952)
Biosynthetic class: PKS, Iterative type I
Locus: EQ963472.1, positions 2642293-2658105. Evidence linking the locus to the compound: Knock-out studies
Annotation: completeness complete, quality questionable.

Compounds
asparasone A: C18H14O8, 358.0689 Da; SMILES CC(=O)CC(O)C1=C(O)C2=C(C=C1O)C(=O)C1=C(C(O)=CC(O)=C1)C2=O; bioactivity: insecticidal; structure evidence: Mass spectrometry; database ids npatlas:NPA018953, pubchem:10808295

Genes, in cluster order
AFLA_082140 (EED57517.1; 91 aa, - strand): hypothetical protein. role: regulation (shown by knock-out)
AFLA_082150 (EED57518.1; 2045 aa, + strand): polyketide synthase, putative. role: scaffold biosynthesis (shown by knock-out); domain order SAT - PKS_KS(Iterative-KS) - PKS_AT - PT - ACP - Thioesterase
AFLA_082160 (EED57519.1; 529 aa, - strand): MFS glucose transporter, putative. predicted role: transport
AFLA_082170 (EED57520.1; 423 aa, - strand): efflux pump antibiotic resistance protein, putative. predicted role: transport

Assembly line
Module 1 on AFLA_082150 (PKS modular): ketosynthase - acyltransferase - thioesterase - ACP

References: PMID 24412484, PMID 24405210